Hydrogen:potassium-exchanging ATPase complex
Organism: Rattus norvegicus
Complex Portal accession: CPX-2183
Also called: gastric H(+)/K(+) ATPase; gastric H,K-ATPase; hydrogen:potassium-transporting ATPase complex
Assembly: Heterodimer

Catalyzes the hydrolysis of ATP coupled with the exchange of H+ (outwards) and K+ (inwards) ions across the plasma membrane.

Gene Ontology: P-type potassium:proton transporter activity (GO:0008900); ATP binding (GO:0005524); potassium ion binding (GO:0030955); proton binding (GO:1901691); potassium ion transmembrane transport (GO:0071805); hydrogen:potassium-exchanging ATPase complex (GO:0005889)

Components:
1. magnesium ion (CHEBI:39128)
2. Atp4a (Potassium-transporting ATPase alpha chain 1, UniProt P09626), 1 copy
3. Atp4b (Potassium-transporting ATPase subunit beta, UniProt P18598), 1 copy

EC: 7.2.2.19
Rhea reactions: RHEA:22044
ChEMBL targets: CHEMBL2095199
Evidence: biological system reconstruction evidence based on orthology evidence used in manual assertion (ECO:0005544)
References: PMID 19064992